Relations of Homo sapiens PAFAH1B1 in HumanCyc, through Pathway Commons
The pairs below are inferred automatically from reactions and complexes. Any citations are for those, not for the pair itself.

PAFAH1B1 catalyses a step that follows the step catalysed by LPCAT1; LPCAT2.
PAFAH1B1 catalyses a step that precedes the step catalysed by ACSS1; ACSS2 [PMID 7669037, 8028668, 8955149, 10843999, 12623130]; ACSS3; LPCAT1; LPCAT2.
PAFAH1B1 controls consumption of 2-acetyl-1-alkyl-sn-glycero-3-phosphocholine [PMID 7669037, 8028668, 8955149].
PAFAH1B1 controls production of 1-alkyl-sn-glycero-3-phosphocholine [PMID 7669037, 8028668, 8955149]; acetate [PMID 7669037, 8028668, 8955149].
PAFAH1B1 is in a complex with PAFAH1B2; PAFAH1B3.